TPRX1: pathway-derived functional interactions
Reactome functional interaction network. Organism: Homo sapiens.

- TPRX1 is functionally linked, without direction, to [same complex, same reaction, shared input] DUX4, TPRX2, TPRXL.
- TPRX1 is functionally linked, without direction, to [same complex, shared input] CREBBP, EP300.